Cellular Stresses and Stress Responses in the Pathogenesis of Insulin Resistance.
Cellular Stresses and Stress Responses in the Pathogenesis of Insulin Resistance. Arnold N. Onyango. Oxid Med Cell Longev. 2018;2018:4321714. PMC6079365, Figure 2

Pathways to interconnected cellular stresses, stress responses, and stress response dysregulations that contribute to insulin resistance in insulin target cells exposed to excess nutrients (sugars or fatty acids such as palmitate), angiotensin II (Ang II), or bacterial lipopolysaccharide (LPS). ALDR: aldose reductase; AGE: advanced glycation end product; AT1: angiotensin receptor type 1; DAG: diacylglycerol; DDR: DNA damage response; GS-HNE: glutathione-HNE adduct; GS-HN: glutathionyl-1,4-dihydroxynonene; GSK: glycogen synthase kinase; HSR: heat shock response; IL-1β: interleukin 1β; IL1-R: interleukin 1 receptor; iNOS: inducible nitric oxide synthase; IKK: inhibitor of kappa B kinase; LMP: lysosomal membrane permeabilization; MAPK: mitogen-activated protein kinase; NF-κB: nuclear factor kappa B; Nox: NADPH oxidase; PKC: protein kinase C; PLC: phospholipase C; TLR4: toll-like receptor 4; UPP: ubiquitin-proteosome pathway; UPR: unfolded protein response. The stresses, stress responses, and signaling pathways generating them contribute to insulin resistance by multiple mechanisms as described in the text. Insulin resistance may occur because of the combined effects of different components of the system, and these components may promote IR to different extents in different cell types.

Possible Homo sapiens genes, matched automatically to the figure's text: TLR4, MYD88, IL1B, FAS, HSR
